Reaction: UTP (MNXM1101474) + L-arabinose 1-phosphate (MNXM1105774) = UDP-beta-L-arabinopyranose (MNXM1108369) + diphosphate (MNXM11) + H(+) (MNXM1)
Mass and charge balanced.
Compounds:
- UTP (MNXM1101474; chebi:46398), C9H11N2O15P3, charge -4, SMILES O=C1C=CN([C@@H]2O[C@H](COP(=O)([O-])OP(=O)([O-])OP(=O)([O-])[O-])[C@@H](O)[C@H]2O)C(=O)N1
- L-arabinose 1-phosphate (MNXM1105774; chebi:35423), C5H11O8P, charge 0, SMILES O=P(O)(O)OC1OC[C@H](O)[C@H](O)[C@H]1O
- UDP-beta-L-arabinopyranose (MNXM1108369; chebi:61457), C14H20N2O16P2, charge -2, SMILES O=C1C=CN([C@@H]2O[C@H](COP(=O)([O-])OP(=O)([O-])O[C@H]3OC[C@H](O)[C@H](O)[C@H]3O)[C@@H](O)[C@H]2O)C(=O)N1
- diphosphate (MNXM11; chebi:33019), HO7P2, charge -3, SMILES [H]OP(=O)([O-])OP(=O)([O-])[O-]
- H(+) (MNXM1; mnx:PROTON), H, charge 1, SMILES [H+]

The same reaction in each source database:
- SABIO-RK: UTP + L-Arabinose 1-phosphate = Diphosphate + UDP-L-arabinose
- ModelSEED: UTP + L-Arabinose 1-phosphate = PPi + UDP-L-arabinose

Names: UTP:aldose-1-phosphate nucleotidyltransferase; aldose-1-phosphate nucleotidyltransferase; UTP-monosaccharide-1-phosphate uridylyltransferase
EC numbers: 2.7.7.37 (aldose-1-phosphate nucleotidyltransferase); 2.7.7.64 (UTP-monosaccharide-1-phosphate uridylyltransferase)
Source identifiers: SABIO-RK 2919, ModelSEED rxn02208
MetaNetX MNXR192327
